MNXR107208: 3'-phosphoadenylyl-sulfate:benzenamine N-sulfotransferase

Reaction: adenosine 3',5'-bisphosphate + H(+) + benzenamine sulfate(1-) = 3'-phosphoadenylyl sulfate + aniline
Mass and charge balanced.
Compounds:
- adenosine 3',5'-bisphosphate (MNXM1103458; chebi:58343), C10H11N5O10P2, charge -4, SMILES NC1=NC=NC2=C1N=CN2[C@@H]1O[C@H](COP(=O)([O-])[O-])[C@@H](OP(=O)([O-])[O-])[C@H]1O
- H(+) (MNXM1; mnx:PROTON), H, charge 1, SMILES [H+]
- benzenamine sulfate(1-) (MNXM8327; chebi:3024), C6H6NO3S, charge -1, SMILES O=S(=O)([O-])NC1=CC=CC=C1
- 3'-phosphoadenylyl sulfate (MNXM1104555; chebi:58339), C10H11N5O13P2S, charge -4, SMILES NC1=NC=NC2=C1N=CN2[C@@H]1O[C@H](COP(=O)([O-])OS(=O)(=O)[O-])[C@@H](OP(=O)([O-])[O-])[C@H]1O
- aniline (MNXM741; chebi:17296), C6H7N, charge 0, SMILES NC1=CC=CC=C1
EC numbers: 2.8.2.3 (amine sulfotransferase)

The same reaction in each source database:
- KEGG R01861 (3'-phosphoadenylyl-sulfate:benzenamine N-sulfotransferase): 3'-Phosphoadenylyl sulfate + Aniline <=> Adenosine 3',5'-bisphosphate + Benzenamine sulfate
- ModelSEED rxn01357 (3'-Phosphoadenylyl-sulfate:benzenamine N-sulfotransferase; R01861): 3-phosphoadenylylsulfate + Aniline = Adenosine 3-5-bisphosphate + H+ + Benzenamine sulfate
